Pathway figure: Differential Effects of Propylthiouracil and Methimazole as Graves’ Disease Treatment on Vascular Atherosclerosis Markers: A Randomized Clinical Trial
Paper: The Differential Effects of Propylthiouracil and Methimazole as Graves’ Disease Treatment on Vascular Atherosclerosis Markers: A Randomized Clinical Trial. Wismandari Wisnu, et al. Front Endocrinol (Lausanne). 2021;12:796194. PMC8721229, F4
Text mining of the figure suggests these Homo sapiens genes: PTEN, ICAM1, VCAM1

Caption: Proposed mechanism of PTU and methimazole in pathophysiology of atherosclerosis in Graves’ disease. AKT, protein kinase B; NF-κB, nuclear factor-kappa B; IKK, IKβ kinase; PI-3K, phosphoinositide 3-kinase; PTEN, phosphatase and tensin homolog; PTU, propylthiouracil; ROS, reactive oxygen species; intercellular adhesion molecule-1; VCAM-1, vascular cell adhesion molecule-1. Thyroid hormone induces activation of the PI-3K/AKT/IKK/NF-κB pathway, which in turn increase expression of adhesion molecules—ICAM-1, VCAM-1, and E-selectin. In addition, thyroid hormone also increases ROS, amplifying NF-κB activation through IKK. However, treatment with PTU can block the PI-3K/AKT/IKK/NF-κB pathway by inducing the expression of PTEN, a tumor-suppressor gene that can block the PI-3K/AKT pathway, resulting in less expression of adhesion molecules.
